Bnipl (MGI:MGI:2384749)
GO-CAM causal activity model. Organism: Mus musculus.

Annotated activities:
- Bnipl acts causally upstream of or within apoptotic process [sequence orthology: GO_REF:0000008]